A KEGG ortholog group

## Reactions catalysed
16-Hydroxypalmitate + NADPH + Oxygen + H+ <=> 10,16-Dihydroxyhexadecanoic acid + NADP+ + H2O (R09460)

## Pathways
Cutin, suberine and wax biosynthesis (map00073)

## Functional classification
KEGG Orthology (KO) > Brite Hierarchies > Protein families: metabolism > Cytochrome P450
Cytochrome P450 > Cytochrome P450, plant type > CYP77 family

Name of this ortholog: cytochrome P450 family 77 subfamily A
KEGG ortholog K21995
Symbol: CYP77A
EC: 1.14.-.-

## Genes in model organisms
Arabidopsis thaliana (thale cress): CYP77B1, UNE9, CYP77A6, CYP77A9, CYP77A4
Oryza sativa japonica (Japanese rice): 4335759, 4341855

## References
Siminszky B et al. Expression of a soybean cytochrome P450 monooxygenase cDNA in yeast and tobacco enhances the metabolism of phenylurea herbicides. Proc Natl Acad Sci U S A 96:1750-5 (1999) PMID:9990096 [CYP77A3]
Sauveplane V et al. Arabidopsis thaliana CYP77A4 is the first cytochrome P450 able to catalyze the epoxidation of free fatty acids in plants. FEBS J 276:719-35 (2009) PMID:19120447 [CYP77A4]
Li-Beisson Y et al. Nanoridges that characterize the surface morphology of flowers require the synthesis of cutin polyester. Proc Natl Acad Sci U S A 106:22008-13 (2009) PMID:19959665 [CYP77A6]
